Organism: Streptomyces griseus subsp. griseus (strain JCM 4626 / CBS 651.72 / NBRC 13350 / KCC S-0626 / ISP 5235)

Sub-pathway: CTP from UDP
Step 2 of 2: CTP synthase, gene pyrG (SGR_5721), UniProt B1W203, EC 6.3.4.2
  UTP + L-glutamine + ATP + H2O = CTP + L-glutamate + ADP + phosphate + 2 H(+) [RHEA:26426]
  L-glutamine + H2O = L-glutamate + NH4(+) [RHEA:15889]
  UTP + NH4(+) + ATP = CTP + ADP + phosphate + 2 H(+) [RHEA:16597]
  Regulation: Allosterically activated by GTP, when glutamine is the substrate; GTP has no effect on the reaction when ammonia is the substrate. The allosteric effector GTP functions by stabilizing the protein conformation that binds the tetrahedral intermediate(s) formed during glutamine hydrolysis. Inhibited by the product CTP, via allosteric rather than competitive inhibition.
  Evidence for the pathway: by sequence model

Pathway: CTP biosynthesis via de novo pathway (pyrimidine metabolism) in Streptomyces griseus subsp. griseus (strain JCM 4626 / CBS 651.72 / NBRC 13350 / KCC S-0626 / ISP 5235).
